CAND2 (Homo sapiens): relations recorded in Comparative Toxicogenomics Database
This database curates links between chemicals and genes. Its gene-to-gene pairs are inferred by rule, often only because both genes are linked to the same chemical, so the cited papers may not show a direct effect.

CAND2 has its expression controlled by NOG [PMID 27188386].
CAND2 is affected by 5-aza-2'-deoxycytidine [PMID 23300844]; CGP 52608 [PMID 28238834]; FR900359 [PMID 37730182]; N(alpha)-methyl-L-tryptophan [PMID 31054353]; benzo[a]pyrene [PMID 27901495]; bisphenol A [PMID 31601247]; carbamazepine [PMID 25979313]; cisplatin [PMID 23300844]; dorsomorphin [PMID 27188386]; doxorubicin [PMID 29803840]; paracetamol [PMID 22230336, 33387578]; phenylmercury acetate [PMID 26272509, 27188386]; sodium arsenite [PMID 28589171]; valproic acid [PMID 23179753, 25979313, 29154799].
CAND2 is in a complex with RORA.